Regulated entity: CACNA1B
Type: protein
Organism: Homo sapiens
Identifier: Q00975
Protein name: Voltage-dependent N-type calcium channel subunit alpha-1B

Curated causal relations that act on it:
1. ANK2 (Ankyrin-2) up-regulates the quantity of CACNA1B by binding.
  Evidence (PMID 24394417; Mus musculus, brain): Here, we demonstrate that ankyrin-B associates with Cav2.1 and Cav2.2 in cortex, cerebellum, and brain stem. Additionally, using in vitro and in vivo techniques, we demonstrate that ankyrin-B, via its membrane-binding domain, associates with a highly conserved motif in the DII/III loop domain of Cav2.1 and Cav2.2. Collectively, our findings identify an interaction between ankyrin-B and both Cav2.1 and Cav2.2 at the amino acid level that is necessary for proper Cav2.1 and Cav2.2 targeting in vivo.
2. ERK1/2 (protein family: MAPK3, MAPK1) up-regulates the activity of CACNA1B by phosphorylation at Ser446 (ADLCAVGsPFARASL).
  Evidence (PMID 16406008; Chlorocebus aethiops): Thus, Ser-447 on Ca(v)2.2 and Ser-161 and Ser-348 of Ca(v)beta1b appear to be both necessary and sufficient for ERK-dependent modulation of these channels. Together, our data strongly suggest that modulation of neuronal N-type VDCCs by ERK involves phosphorylation of Ca(v)2.2alpha1 and to a lesser extent possibly also Ca(v)beta subunits. On the basis of the evidence presented here, it is therefore suggested that ERK-dependent up-regulation of Cav2.2 channels is primarily mediated by phosphorylation of Ser-447 on the I–II loop of Cav2.2 and possibly also the two SP sites conserved on Cavβs.
3. GNB/GNG (complex: GNG2, GNB1) down-regulates the activity of CACNA1B by binding.
  Evidence (PMID 20655485; Homo sapiens, neuron): The main G b/g-dependent effectors of presynaptic GABAB receptors are P/Q-and N-type voltage-dependent Ca2+ channels. GABAB receptors inhibit these Ca2+ channels at excitatory and inhibitory terminals, thereby restricting neurotransmitter release.
4. CAMK2A (Calcium/calmodulin-dependent protein kinase type II subunit alpha) down-regulates CACNA1B by phosphorylation at Ser2120 (ERRQPSSsSSEKQRF).
  Evidence (PMID 16982421; Homo sapiens, neuron): Here, we report a direct modulation of ca(v)2.2 channel inactivation properties by 14-3-3, a family of signaling proteins involved in a wide range of biological processes.Wild-type gst fusion proteins containing the putative 14-3-3-binding motif (aa 2076__?2140) werein vitro phosphorylated at s2126 by either camkii or pka, as detected by thesequence- and phosphorylation-specific antibody, anti-ps2126 (middle panel). Phosphorylation of s2126 significantly increases its binding to recombinant 14-3-3?